EC 1.8.4.12: peptide-methionine (R)-S-oxide reductase (BRENDA) (part 6 of 7)

Protein in Mycolicibacterium smegmatis: studied in [Ezraty 2005, Dhandayuthapani 2009]
Reaction and mechanism in Mycolicibacterium smegmatis: L-methionine (R)-sulfoxide + thioredoxin = L-methionine + thioredoxin disulfide + H2O (catalytic mechanism involves the formation of a sulfenic acid intermediate) [Ezraty 2005]
Natural substrates and products in Mycolicibacterium smegmatis: L-methionine (R)-sulfoxide + thioredoxin -> L-methionine + thioredoxin disulfide + H2O (MsrB is specific for the R-form) [Ezraty 2005]; enzyme repairs oxidatively damaged free and protein bound methionine and recycles it from methionine sulfoxide, role of the MsrA/MsrB repair pathway in cellular protein dynamics [Ezraty 2005]
Substrates and products in Mycolicibacterium smegmatis: enzyme acts on free and protein-bound methionine [Ezraty 2005]; L-methionine (R)-sulfoxide + thioredoxin -> L-methionine + thioredoxin disulfide + H2O [Dhandayuthapani 2009]
Cofactors in Mycolicibacterium smegmatis: thioredoxin [Ezraty 2005, Dhandayuthapani 2009]
Function in Mycolicibacterium smegmatis: malfunction (the msrB mutant MSDELTAmsrB exhibits significantly lower intracellular survival than its wild type counterpart and shows no sensitivity to oxidants in vitro. The msrA/B double mutant (MSDELTAmsrA/B) exhibits a phenotype similar to that of msrA mutant in terms of both intracellular survival and sensitivity to oxidants) [Dhandayuthapani 2009]; physiological function (MsrB of plays only a limited role in resisting intracellular and in vitro reactive oxygen intermediates) [Dhandayuthapani 2009]
Localisation in Mycolicibacterium smegmatis: soluble [Dhandayuthapani 2009]
Molecular weight in Mycolicibacterium smegmatis: 13300 Da (calculated from amino acid sequence) [Dhandayuthapani 2009]; 15000 Da (SDS-PAGE) [Dhandayuthapani 2009]
Cloning in Mycolicibacterium smegmatis: expressed in Escherichia coli BL21(DE3) cells [Dhandayuthapani 2009]
Names used in Mycolicibacterium smegmatis: methionine sulfoxide reductase [Ezraty 2005]; MsrB [Ezraty 2005, Dhandayuthapani 2009]; methionine sulfoxide reductase B [Dhandayuthapani 2009]

Protein in Xanthomonas campestris: 2 structurally unrelated enzyme forms with different stereospecificity, MsrA and MsrB, which occur in different variants [Boschi-Muller 2005]; msrB (Q8P4Q6) [Ranaivoson 2009]
Reaction and mechanism in Xanthomonas campestris: L-methionine (R)-sulfoxide + thioredoxin = L-methionine + thioredoxin disulfide + H2O (3-step reaction mechanism involving catalytic and recycling cysteine residues, formation of a sulfenic acid reaction intermediate, overview) [Boschi-Muller 2005]
Natural substrates and products in Xanthomonas campestris: L-methionine (R)-sulfoxide + thioredoxin -> L-methionine + thioredoxin disulfide + H2O (MsrB is specific for the R-form, active on free and protein-bound methionine, the latter is bound more efficiently) [Boschi-Muller 2005]
Substrates and products in Xanthomonas campestris: the reduction step is rate-determining [Boschi-Muller 2005]; L-methionine (R)-sulfoxide + thioredoxin -> L-methionine + thioredoxin disulfide + H2O (specific substrate) [Ranaivoson 2009]
Cofactors in Xanthomonas campestris: DTT can substitute for thioredoxin in vitro [Boschi-Muller 2005]; thioredoxin (physiological cofactor) [Boschi-Muller 2005]; thioredoxin [Ranaivoson 2009]
Metals and ions in Xanthomonas campestris: Zn2+ (about 50% of MsrBs binds a zinc atom in opposite direction of the active site) [Boschi-Muller 2005]
KM in Xanthomonas campestris: kinetic mechanism [Boschi-Muller 2005]
Subunits in Xanthomonas campestris: monomer [Boschi-Muller 2005]
Crystal structure in Xanthomonas campestris: batch method, crystals of the oxidized form are obtained by 32% PEG 4000, 0.8 M LiCl, and 0.1 M Tris HCl (pH 8.5), no crystal is obtained for wild type Xanthomonas campestris MsrB in its reduced form [Ranaivoson 2009]
Names used in Xanthomonas campestris: methionine sulfoxide reductase [Boschi-Muller 2005]; MsrB [Boschi-Muller 2005, Ranaivoson 2009]; methionine sulfoxide reductase B [Ranaivoson 2009]

Protein in Secale cereale: studied in [In 2005]
Natural substrates and products in Secale cereale: additional information; comment, then products: potential role of the enzyme in cold-acclimation, enzyme may protect the cells from photodamage (not stated) [In 2005]
Substrates and products in Secale cereale: potential role of the enzyme in cold-acclimation, enzyme may protect the cells from photodamage; products: (not stated) [In 2005]
Activators (+) in Secale cereale: 48 h exposure to high light at 22°C induces enzyme expression, effects of light and temperature on enzyme expression and activity, overview [In 2005]
Inhibitors (-) in Secale cereale: enzyme expression decreases during dehardening from 4°C to 22°C of cold-acclimated plants, effects of light and temperature on enzyme expression and activity, overview [In 2005]
Localisation in Secale cereale: cytosol [In 2005]
Source tissue in Secale cereale: leaf high expression level in cold-hardened plants at 4°C [In 2005]; expression pattern analysis [In 2005]
Cloning in Secale cereale: DNA and amino acid sequence determination and analysis, expression in Escherichia coli [In 2005]
Purification in Secale cereale: recombinant enzyme from Escherichia coli [In 2005]
Names used in Secale cereale: peptide methionine sulfoxide reductase [In 2005]; PMSR [In 2005]
Organism in Secale cereale: winter rye, cv. Halo [In 2005]

Protein in Capsicum annuum: MsrB2 (B7S5L1) (ECW-30R) [Oh 2010]
Substrates and products in Capsicum annuum: dabsyl-L-methionine (R)-sulfoxide + thioredoxin -> dabsyl-L-methionine + thioredoxin disulfide + H2O [Oh 2010]
Cofactors in Capsicum annuum: thioredoxin [Oh 2010]
Function in Capsicum annuum: malfunction (loss-of-function studies of MsrB2 using virus-induced gene silencing in pepper plants (cultivar Early Calwonder-30R) result in accelerated cell death from an incompatible bacterial pathogen, Xanthomonas axonopodis pv vesicatoria race 1, and enhanced susceptibility to a compatible bacterial pathogen, virulent Xanthomonas axonopodis pv vesicatoria race 3. Suppression of CaMsrB2 increased the production of reactive oxygen species, which in turn results in the acceleration of cell death via accumulation of reactive oxygen species) [Oh 2010]; physiological function (MsrB2 is a defense regulator against oxidative stress and pathogen attack, MsrB2 causes enhanced resistance to Phytophthora capsici and Phytophthora infestans) [Oh 2010]
Expression in Capsicum annuum: down-regulated (MsrB2 is down-regulated upon inoculation with either incompatible or compatible pathogens. The expression of MsrB2 is suppressed by treatment with 0.1 mM methyl jasmonate, 5 mM salicylic acid, and 5 mM ethephone) [Oh 2010]
Source tissue in Capsicum annuum: flower [Oh 2010]; leaf [Oh 2010]; root [Oh 2010]; stem [Oh 2010]
Cloning in Capsicum annuum: expressed in Escherichia coli BL21(DE3) cells [Oh 2010]
Names used in Capsicum annuum: methionine sulfoxide reductase B2 [Oh 2010]; MsrB2 [Oh 2010]

Protein in Thermococcus kodakarensis: studied in [Fukushima 2007]
Substrates and products in Thermococcus kodakarensis: dabsyl-L-methionine-(R)-S-oxide + dithiothreitol -> dabsyl-L-methionine + dithiothreitol disulfide + H2O [Fukushima 2007]; L-methionine (R)-sulfoxide + dithiothreitol -> L-methionine + dithiothreitol disulfide (the MsrB-domain of MsrABTk is strictly specific for the reduction of L-methionine (R)-sulfoxide) [Fukushima 2007]
KM in Thermococcus kodakarensis: 2 mM for dithiothreitol (MsrB domain of MsrABTk, in the presence of 80 mM L-methionine (S)-sulfoxide) [Fukushima 2007]; 67 mM for L-methionine (R)-sulfoxide (MsrB domain of MsrABTk, in the presence of 20 mM dithiothreiol) [Fukushima 2007]
Source tissue in Thermococcus kodakarensis: presence of MsrABTk is greater in Thermococcus kodakaraensis cells grown at suboptimal temperatures (60 to 70°C) and could not be detected at 80 to 90°C. The amount of intracellular MsrABTk protein increases with exposure to higher dissolved oxygen levels, but only at suboptimal growth temperatures [Fukushima 2007]
pH optimum in Thermococcus kodakarensis: 6-7 (optimum pH of the MsrB domain) [Fukushima 2007]
Temperature optimum in Thermococcus kodakarensis: 30 °C (MsrB domain of MsrABTk) [Fukushima 2007]
Thermal stability in Thermococcus kodakarensis: 80 °C (half-life of MsrABTk is 30 min, half-life of MsrB domain is 31 min) [Fukushima 2007]; 85 °C (75% decrease in activity after 2.5 min, MsrABTk) [Fukushima 2007]
Cloning in Thermococcus kodakarensis: expression inm Escherichia coli, recombinant proteins corresponding to MsrABTk and the individual domains (MsrATk and MsrBTk) are produced [Fukushima 2007]
Names used in Thermococcus kodakarensis: MsrABTk (bifunctional enzyme (EC 1.8.1.11/1.8.1.12)) [Fukushima 2007]

Protein in Apis cerana cerana: A0A0F7Q005 [Liu 2015]
Expression in Apis cerana cerana: down-regulated (expression is downregulated when exposed to phoxime) [Liu 2015]; up-regulated (expression is upregulated by oxidative stresses, including 4°C, 16°C, 25°C, and 42°C, ultraviolet light, H2O2, CdCl2, HgCl2, paraquat, imidacloprid, and cyhalothrin) [Liu 2015]
Source tissue in Apis cerana cerana: adult (highly expressed in 15-d-old adults) [Liu 2015]; epidermis (highly expressed in the epidermis of adult workers) [Liu 2015]; larva (high expression levels in first-instar larva) [Liu 2015]; prepupa (highly expressed in prepupae) [Liu 2015]
Subunits in Apis cerana cerana: x * 15500, calculated [Liu 2015]
pI in Apis cerana cerana: 7.8 (calculated) [Liu 2015]
Names used in Apis cerana cerana: MsrB [Liu 2015]

Protein in Trypanosoma brucei: studied in [Guerrero 2017]
Substrates and products in Trypanosoma brucei: N-acetyl-L-methionine-(R)-S-oxide + tryparedoxin -> N-acetyl-L-methionine + tryparedoxin disulfide + H2O [Guerrero 2017]
KM in Trypanosoma brucei: 0.429 mM for N-acetyl-L-methionine-(R)-S-oxide (pH 7.5, 30°C) [Guerrero 2017]; 1.8 mM for tryparedoxin (pH 7.5, 30°C) [Guerrero 2017]
Function in Trypanosoma brucei: physiological function (to combat the deleterious effects that oxidation of the sulfur atom in methionine to sulfoxide may bring, aerobic cells express repair pathways involving methionine sulfoxide reductases (MSRs) to reverse the deleterious reaction) [Guerrero 2017]
Localisation in Trypanosoma brucei: mitochondrion [Guerrero 2017]
Source tissue in Trypanosoma brucei: trypomastigote [Guerrero 2017]
Molecular weight in Trypanosoma brucei: 20000 Da [Guerrero 2017]
Cloning in Trypanosoma brucei: expression in Escherichia coli BL21 (DE3) [Guerrero 2017]
Names used in Trypanosoma brucei: TbmsrB [Guerrero 2017]

Protein in Fagus sylvatica: A0A2N9F0L3 [Wojciechowska 2021]
Function in Fagus sylvatica: physiological function (the enzyme is involved in the regulation of many developmental processes and stress responses) [Wojciechowska 2021]
Localisation in Fagus sylvatica: cytoplasm [Wojciechowska 2021]; vacuole (protein storage vacuole) [Wojciechowska 2021]
Source tissue in Fagus sylvatica: cotyledon (parenchyma cells of cotyledon) [Wojciechowska 2021]; seed (the enzyme is detected in cortical cells and the outer area of the vascular cylinder of the embryonic axes as well as in the epidermis and parenchyma cells of cotyledons. The abundances of MsrB1 and MsrB2 decreased during long-term storage) [Wojciechowska 2021]
Molecular weight in Fagus sylvatica: 15000 Da (methionine sulfoxide reductase B2) [Wojciechowska 2021]; 17000 Da (methionine sulfoxide reductase B1) [Wojciechowska 2021]
Names used in Fagus sylvatica: methionine sulfoxide reductase B1 [Wojciechowska 2021]; MSRB1 [Wojciechowska 2021]

Protein in Mycobacterium tuberculosis: studied in [Ezraty 2005]
Reaction and mechanism in Mycobacterium tuberculosis: L-methionine (R)-sulfoxide + thioredoxin = L-methionine + thioredoxin disulfide + H2O (catalytic mechanism involves the formation of a sulfenic acid intermediate) [Ezraty 2005]
Natural substrates and products in Mycobacterium tuberculosis: L-methionine (R)-sulfoxide + thioredoxin -> L-methionine + thioredoxin disulfide + H2O (MsrB is specific for the R-form) [Ezraty 2005]; enzyme repairs oxidatively damaged free and protein bound methionine and recycles it from methionine sulfoxide, e.g. the heat shock protein and chaperone Hsp16.3, role of the MsrA/MsrB repair pathway in cellular protein dynamics [Ezraty 2005]
Substrates and products in Mycobacterium tuberculosis: enzyme acts on free and protein-bound methionine [Ezraty 2005]
Cofactors in Mycobacterium tuberculosis: thioredoxin [Ezraty 2005]
Activators (+) in Mycobacterium tuberculosis: enzyme is induced under oxidative stress and heat shock [Ezraty 2005]
Names used in Mycobacterium tuberculosis: methionine sulfoxide reductase [Ezraty 2005]; MsrB [Ezraty 2005]

Protein in Sinorhizobium meliloti: 3 copies of gene msrB [Ezraty 2005]
Reaction and mechanism in Sinorhizobium meliloti: L-methionine (R)-sulfoxide + thioredoxin = L-methionine + thioredoxin disulfide + H2O (catalytic mechanism involves the formation of a sulfenic acid intermediate) [Ezraty 2005]
Natural substrates and products in Sinorhizobium meliloti: L-methionine (R)-sulfoxide + thioredoxin -> L-methionine + thioredoxin disulfide + H2O (MsrB is specific for the R-form) [Ezraty 2005]; enzyme repairs oxidatively damaged free and protein bound methionine and recycles it from methionine sulfoxide, role of the MsrA/MsrB repair pathway in cellular protein dynamics [Ezraty 2005]
Substrates and products in Sinorhizobium meliloti: enzyme acts on free and protein-bound methionine [Ezraty 2005]
Cofactors in Sinorhizobium meliloti: thioredoxin [Ezraty 2005]
Cloning in Sinorhizobium meliloti: the chromosome contains 2 copies of gene msrB, a plasmid harbors 1 copy of gene msrB [Ezraty 2005]
Names used in Sinorhizobium meliloti: methionine sulfoxide reductase [Ezraty 2005]; MsrB [Ezraty 2005]

Protein in Vibrio cholerae serotype O1: 3 isozymes of MsrB [Ezraty 2005]
Reaction and mechanism in Vibrio cholerae serotype O1: L-methionine (R)-sulfoxide + thioredoxin = L-methionine + thioredoxin disulfide + H2O (catalytic mechanism involves the formation of a sulfenic acid intermediate) [Ezraty 2005]
Natural substrates and products in Vibrio cholerae serotype O1: L-methionine (R)-sulfoxide + thioredoxin -> L-methionine + thioredoxin disulfide + H2O (MsrB is specific for the R-form) [Ezraty 2005]; enzyme repairs oxidatively damaged free and protein bound methionine and recycles it from methionine sulfoxide, role of the MsrA/MsrB repair pathway in cellular protein dynamics [Ezraty 2005]
Substrates and products in Vibrio cholerae serotype O1: enzyme acts on free and protein-bound methionine [Ezraty 2005]
Cofactors in Vibrio cholerae serotype O1: thioredoxin [Ezraty 2005]
Cloning in Vibrio cholerae serotype O1: chromosome 1 contains 2 genes msrB, chromosome 2 contains 1 gene msrB [Ezraty 2005]
Names used in Vibrio cholerae serotype O1: methionine sulfoxide reductase [Ezraty 2005]; MsrB [Ezraty 2005]

Protein in Rattus norvegicus: studied in [Petropoulos 2005]
Natural substrates and products in Rattus norvegicus: L-methionine (R)-sulfoxide + thioredoxin -> L-methionine + thioredoxin disulfide + H2O (MsrB is specific for the R-form) [Petropoulos 2005]; cellular system of balancing native proteins and oxidatively damaged proteins by use of protein biosynthesis, protein oxidative modification, protein elimination, and oxidized protein repair involving the enzyme, overview, enzyme protects against oxidative damage of proteins, loss of enzyme activity is age-related [Petropoulos 2005]
Cofactors in Rattus norvegicus: thioredoxin [Petropoulos 2005]
Localisation in Rattus norvegicus: cytosol [Petropoulos 2005]; mitochondrion (matrix) [Petropoulos 2005]
Cloning in Rattus norvegicus: mitochondrial and cytosolic isozymes are encoded on a single gene with 2 initiations sites, delivering an N-terminal signal peptide to the mitochondrial enzyme form [Petropoulos 2005]
Names used in Rattus norvegicus: MsrB [Petropoulos 2005]; peptide methionine sulfoxide reductase [Petropoulos 2005]

Protein in Arabidopsis sp.: studied in [Vieira Dos Santos 2007]
Substrates and products in Arabidopsis sp.: dabsyl-L-methionine (R)-sulfoxide + CDSP32 -> dabsyl-L-methionine + ? [Vieira Dos Santos 2007]; dabsyl-L-methionine (R)-sulfoxide + glutaredoxin S12 -> dabsyl-L-methionine + ? [Vieira Dos Santos 2007]; dabsyl-L-methionine (R)-sulfoxide + thioredoxin -> dabsyl-L-methionine + thioredoxin disulfide + H2O (thioredoxin f1, thioredoxin m1, thioredoxin m2, thioredoxin m3, thioredoxin m4, thioredoxin x, thioredoxin y1, thioredoxin y2) [Vieira Dos Santos 2007]
KM in Arabidopsis sp.: 0.00021 mM for CDSP32 (pH 8.0, 37°C, cosubstrate: dabsyl-L-methionine (R)-sulfoxide, MSRB1 activity) [Vieira Dos Santos 2007]; 0.00053 mM for glutaredoxin S12 (pH 8.0, 37°C, cosubstrate: dabsyl-L-methionine (R)-sulfoxide, MSRB1 activity) [Vieira Dos Santos 2007]
kcat in Arabidopsis sp.: 0.035 s-1 for CDSP32 (pH 8.0, 37°C, cosubstrate: dabsyl-L-methionine (R)-sulfoxide, MSRB1 activity) [Vieira Dos Santos 2007]; 0.17 s-1 for glutaredoxin S12 (pH 8.0, 37°C, cosubstrate: dabsyl-L-methionine (R)-sulfoxide, MSRB1 activity) [Vieira Dos Santos 2007]
Names used in Arabidopsis sp.: MsrB2 [Vieira Dos Santos 2007]

Protein in Acer pseudoplatanus: studied in [Stolarska 2020]
Substrates and products in Acer pseudoplatanus: peptide-L-methionine (R)-S-oxide + thioredoxin -> peptide-L-methionine + thioredoxin disulfide + H2O [Stolarska 2020]
Source tissue in Acer pseudoplatanus: seed (in embryonic axes, detectable amounts of the enzyme form MsrB1 are revealed at the 13th weeks after flowering (WAF). In cotyledons, MsrB1 is detectable one week earlier, and the protein is present in larger amounts throughout the whole development and during the maturation phase. Linear increase in the amount of the enzyme form MsrB1 at the 12th-17th WAF in cotyledons. Increased abundance of enzyme form MsrB1 at the 15th-17th WAF in embryonic axes. MsrB2 is detectable in the embryonic axes) [Stolarska 2020]
Subunits in Acer pseudoplatanus: x * 14000, MsrB2, SDS-PAGE [Stolarska 2020]; x * 17000, MsrB1, SDS-PAGE [Stolarska 2020]
Molecular weight in Acer pseudoplatanus: 14000 Da (MsrB2, SDS-PAGE) [Stolarska 2020]; 17000 Da (MsrB1, SDS-PAGE) [Stolarska 2020]
Names used in Acer pseudoplatanus: MSRB1 [Stolarska 2020]; MsrB2 [Stolarska 2020]

Protein in Carica papaya: F2YS22 [Shen 2018]
Substrates and products in Carica papaya: dabsyl-L-methionine (R)-sulfoxide + dithiothreitol -> dabsyl-L-methionine + dithiothreitol disulfide + H2O [Shen 2018]; L-methionine-(R)-S-oxide + dithiothreitol -> L-methionine + dithiothreitol disulfide + H2O [Shen 2018]
Function in Carica papaya: physiological function (methionine sulfoxide reductase B1 (MsrB1) protects the photosynthetic apparatus from oxidative damage by scavenging reactive oxygen species to repair Met-oxidized proteins in response to abiotic stresses and biotic attack) [Shen 2018]
Subunits in Carica papaya: x * 16900, SDS-PAGE [Shen 2018]
Molecular weight in Carica papaya: 16900 Da (SDS-PAGE) [Shen 2018]
Cloning in Carica papaya: PaMsrB1 as a fusion protein containing an N-terminal maltose-binding protein (MBP) is expressed in Escherichia coli Rosetta (DE3) cells. Production of soluble fusion protein is greater when the cells are cultured at 16 °C than at 37°C [Shen 2018]
Names used in Carica papaya: methionine sulfoxide reductase B1 [Shen 2018]; PaMsrB1 [Shen 2018]

Protein in Limosilactobacillus reuteri: in murine gut [Walter 2005]
Natural substrates and products in Limosilactobacillus reuteri: L-methionine (R)-sulfoxide + thioredoxin -> L-methionine + thioredoxin disulfide + H2O (protein-bound methionine residues) [Walter 2005]; the enzyme contributes to the ecological performance of Lactobacillus reuteri in gastrointestinal ecosystems together with the high-molecular-mass surface protein Lsp, enzyme expression is induced in vivo [Walter 2005]
Cofactors in Limosilactobacillus reuteri: thioredoxin [Walter 2005]
Variants in Limosilactobacillus reuteri: enzyme inactivation by insertional mutagenesis in strain 100-23, reduction of ecological performance of the mutant strain in the gut in vivo, mutant phenotype analysis [Walter 2005]
Cloning in Limosilactobacillus reuteri: subcloning in Escherichia coli [Walter 2005]
Names used in Limosilactobacillus reuteri: methionine sulfoxide reductase B [Walter 2005]; MsrB [Walter 2005]

Protein in Aggregatibacter actinomycetemcomitans: studied in [Ezraty 2005]
Reaction and mechanism in Aggregatibacter actinomycetemcomitans: L-methionine (R)-sulfoxide + thioredoxin = L-methionine + thioredoxin disulfide + H2O (catalytic mechanism involves the formation of a sulfenic acid intermediate) [Ezraty 2005]
Natural substrates and products in Aggregatibacter actinomycetemcomitans: L-methionine (R)-sulfoxide + thioredoxin -> L-methionine + thioredoxin disulfide + H2O (MsrB is specific for the R-form) [Ezraty 2005]; role of the MsrA/MsrB repair pathway in cellular protein dynamics, enzyme repairs oxidatively damaged free and protein bound methionine and recycles it from methionine sulfoxide [Ezraty 2005]
Substrates and products in Aggregatibacter actinomycetemcomitans: enzyme acts on free and protein-bound methionine [Ezraty 2005]
Cofactors in Aggregatibacter actinomycetemcomitans: thioredoxin [Ezraty 2005]
Names used in Aggregatibacter actinomycetemcomitans: methionine sulfoxide reductase [Ezraty 2005]; MsrB [Ezraty 2005]

Protein in Dickeya chrysanthemi: studied in [Ezraty 2005]
Reaction and mechanism in Dickeya chrysanthemi: L-methionine (R)-sulfoxide + thioredoxin = L-methionine + thioredoxin disulfide + H2O (catalytic mechanism involves the formation of a sulfenic acid intermediate) [Ezraty 2005]
Natural substrates and products in Dickeya chrysanthemi: L-methionine (R)-sulfoxide + thioredoxin -> L-methionine + thioredoxin disulfide + H2O (MsrB is specific for the R-form) [Ezraty 2005]; enzyme repairs oxidatively damaged free and protein bound methionine and recycles it from methionine sulfoxide, role of the MsrA/MsrB repair pathway in cellular protein dynamics [Ezraty 2005]
Substrates and products in Dickeya chrysanthemi: enzyme acts on free and protein-bound methionine [Ezraty 2005]
Cofactors in Dickeya chrysanthemi: thioredoxin [Ezraty 2005]
Names used in Dickeya chrysanthemi: methionine sulfoxide reductase [Ezraty 2005]; MsrB [Ezraty 2005]

Protein in Macaca mulatta: studied in [Pascual 2010]
Substrates and products in Macaca mulatta: dabsyl-L-methionine (R)-sulfoxide + dithiothreitol -> dabsyl-L-methionine + dithiothreitol disulfide + H2O [Pascual 2010]
Function in Macaca mulatta: physiological function (MSRB2 plays an important function in protecting cones from multiple type of oxidative stress and is critical in preserving central vision) [Pascual 2010]
Localisation in Macaca mulatta: mitochondrion [Pascual 2010]
Source tissue in Macaca mulatta: retina (ethionine sulfoxide reductase B2 is highly expressed in the retina, in the monkey retina MSRB2 localizes to the ganglion cell layer, the outer plexiform layer and the retinal pigment epithelium) [Pascual 2010]; retinal pigment epithelium [Pascual 2010]
Names used in Macaca mulatta: methionine sulfoxide reductase B2 [Pascual 2010]; MsrB2 [Pascual 2010]

Protein in Acer platanoides: studied in [Stolarska 2020]
Substrates and products in Acer platanoides: peptide-L-methionine (R)-S-oxide + thioredoxin -> peptide-L-methionine + thioredoxin disulfide + H2O [Stolarska 2020]
Function in Acer platanoides: physiological function (MsrB2 is associated with the acquisition of desiccation tolerance) [Stolarska 2020]
Localisation in Acer platanoides: chloroplast [Stolarska 2020]
Source tissue in Acer platanoides: cotyledon (enzyme form MsrB2 is detectable in the embryonic axes and in cotyledons) [Stolarska 2020]; seed (enzyme form MsrB2 is detectable in the embryonic axes and in cotyledons. A greater amount of MsrB2 is revealed in embryonic axes at the 14th weeks after flowering (WAF). The two redox MsrB2 forms (two different redox forms with molecular masses of 12000 Da and 13000 Da) are revealed in cotyledons at the 12th-16th WAF. During later stages, the 12000 Da form is hardly detectable in the cotyledons, and the protein abundance decreases. Higher abundance of reduced MsrB2 during the first stages of seed formation) [Stolarska 2020]
Names used in Acer platanoides: MetO reductase [Stolarska 2020]; MsrB2 [Stolarska 2020]

Protein in Acidovorax sp. KKS102: K0HZZ3 [Wen 2020]
Substrates and products in Acidovorax sp. KKS102: racemic (ethanesulfinyl)benzene + dithiothreitol -> (ethylsulfanyl)benzene + [(S)-ethanesulfinyl]benzene + dithiothreitol disulfide + H2O (specifically reduces the (R)-enantiomer of methionine sulfoxide to methionine, 93.1% ee) [Wen 2020]; racemic (methanesulfinyl)benzene + dithiothreitol -> (methylsulfanyl)benzene + [(S)-methanesulfinyl]benzene + dithiothreitol disulfide + H2O (specifically reduces the (R)-enantiomer of methionine sulfoxide to methionine, 96% ee) [Wen 2020]; racemic 1-(methanesulfinyl)-4-methylbenzene + dithiothreitol -> 1-methyl-4-(methylsulfanyl)benzene + 1-[(S)-methanesulfinyl]-4-methylbenzene + dithiothreitol disulfide + H2O (specifically reduces the (R)-enantiomer of methionine sulfoxide to methionine, 96.4% ee) [Wen 2020]
Cloning in Acidovorax sp. KKS102: expression in Escherichia coli [Wen 2020]
Application in Acidovorax sp. KKS102: synthesis (application of methionine sulfoxide reductase B for preparation of (S)-sulfoxides through kinetic resolution of racemic sulfoxides. The kinetic resolution of rac-sulfoxides is successfully accomplished at substrate concentrations up to 50 mM (7.8 g/l) when catalyzed by akMsrB whole-cell catalyst. The study supports that asymmetric reductive resolution of rac-sulfoxides catalysed by MsrB can become an effective strategy for green synthesis of optically pure sulfoxides) [Wen 2020]
Names used in Acidovorax sp. KKS102: methionine sulfoxide reductase B [Wen 2020]; MsrB [Wen 2020]

Protein in Haemophilus influenzae / Streptococcus pneumoniae: gene msr encodes an enzyme showing both MsrA, methionine S-oxide reductase (S-form oxidizing), and MsrB, methionine S-oxide reductase (R-form oxidizing), activity [Weissbach 2005]
Natural substrates and products in Haemophilus influenzae / Streptococcus pneumoniae: L-methionine (R,S)-sulfoxide + thioredoxin -> L-methionine + thioredoxin disulfide (the enzyme protects cells against oxidative damage and plays a role in age-related misfunctions) [Weissbach 2005]
Substrates and products in Haemophilus influenzae / Streptococcus pneumoniae: L-methionine (R,S)-sulfoxide + thioredoxin -> L-methionine + thioredoxin disulfide (enzyme MsrA/B shows both MsrA and MsrB activity, free and protein-bound methionine) [Weissbach 2005]
Cofactors in Haemophilus influenzae / Streptococcus pneumoniae: thioredoxin [Weissbach 2005]
Names used in Haemophilus influenzae / Streptococcus pneumoniae: methionine sulfoxide reductase [Weissbach 2005]; MSR [Weissbach 2005]; MsrA/B (bifunctional enzyme: EC 1.8.4.11/EC 1.8.4.12) [Weissbach 2005]

Protein in Streptococcus gordonii: msrAB (Q9LAM9) (gene msr encodes an enzyme showing both MsrA, methionine S-oxide reductase (S-form oxidizing), and MsrB, methionine S-oxide reductase (R-form oxidizing), activity) [Weissbach 2005]
Natural substrates and products in Streptococcus gordonii: L-methionine (R,S)-sulfoxide + thioredoxin -> L-methionine + thioredoxin disulfide (the enzyme protects cells against oxidative damage and plays a role in age-related misfunctions) [Weissbach 2005]
Substrates and products in Streptococcus gordonii: L-methionine (R,S)-sulfoxide + thioredoxin -> L-methionine + thioredoxin disulfide (enzyme MsrA/B shows both MsrA and MsrB activity, free and protein-bound methionine) [Weissbach 2005]
Cofactors in Streptococcus gordonii: thioredoxin [Weissbach 2005]
Names used in Streptococcus gordonii: methionine sulfoxide reductase [Weissbach 2005]; MSR [Weissbach 2005]; MsrA/B (bifunctional enzyme: EC 1.8.4.11/EC 1.8.4.12) [Weissbach 2005]

References:
[Walter 2005] Walter, J.; Chagnaud, P.; Tannock, G.W.; Loach, D.M.; Dal Bello, F.; Jenkinson, H.F.; Hammes, W.P.; Hertel, C. A high-molecular-mass surface protein (Lsp) and methionine sulfoxide reductase B (MsrB) contribute to the ecological performance of Lactobacillus reuteri in the murine gut (2005), Appl. Environ. Microbiol., 71, 979-986.
[Weissbach 2005] Weissbach, H.; Resnick, L.; Brot, N. Methionine sulfoxide reductases: history and cellular role in protecting against oxidative damage (2005), Biochim. Biophys. Acta, 1703, 203-212.
[Ezraty 2005] Ezraty, B.; Aussel, L.; Barras, F. Methionine sulfoxide reductases in prokaryotes (2005), Biochim. Biophys. Acta, 1703, 221-229.
[Boschi-Muller 2005] Boschi-Muller, S.; Olry, A.; Antoine, M.; Branlant, G. The enzymology and biochemistry of methionine sulfoxide reductases (2005), Biochim. Biophys. Acta, 1703, 231-238.
[Petropoulos 2005] Petropoulos, I.; Friguet, B. Protein maintenance in aging and replicative senescence: a role for the peptide methionine sulfoxide reductases (2005), Biochim. Biophys. Acta, 1703, 261-266.
[In 2005] In, O.; Berberich, T.; Romdhane, S.; Feierabend, J. Changes in gene expression during dehardening of cold-hardened winter rye (Secale cereale L.) leaves and potential role of a peptide methionine sulfoxide reductase in cold-acclimation (2005), Planta, 220, 941-950.
[Vieira Dos Santos 2007] Vieira Dos Santos, C.; Laugier, E.; Tarrago, L.; Massot, V.; Issakidis-Bourguet, E.; Rouhier, N.; Rey, P. Specificity of thioredoxins and glutaredoxins as electron donors to two distinct classes of Arabidopsis plastidial methionine sulfoxide reductases B (2007), FEBS Lett., 581, 4371-4376.
[Fukushima 2007] Fukushima, E.; Shinka, Y.; Fukui, T.; Atomi, H.; Imanaka, T. Methionine sulfoxide reductase from the hyperthermophilic archaeon Thermococcus kodakaraensis, an enzyme designed to function at suboptimal growth temperatures (2007), J. Bacteriol., 189, 7134-7144.
[Ranaivoson 2009] Ranaivoson, F.M.; Neiers, F.; Kauffmann, B.; Boschi-Muller, S.; Branlant, G.; Favier, F. Methionine sulfoxide reductase B displays a high level of flexibility (2009), J. Mol. Biol., 394, 83-93.
[Pascual 2010] Pascual, I.; Larrayoz, I.M.; Campos, M.M.; Rodriguez, I.R. Methionine sulfoxide reductase B2 is highly expressed in the retina and protects retinal pigmented epithelium cells from oxidative damage (2010), Exp. Eye Res., 90, 420-428.
[Oh 2010] Oh, S.K.; Baek, K.H.; Seong, E.S.; Joung, Y.H.; Choi, G.J.; Park, J.M.; Cho, H.S.; Kim, E.A.; Lee, S.; Choi, D. CaMsrB2, pepper methionine sulfoxide reductase B2, is a novel defense regulator against oxidative stress and pathogen attack (2010), Plant Physiol., 154, 245-261.
[Dhandayuthapani 2009] Dhandayuthapani, S.; Jagannath, C.; Nino, C.; Saikolappan, S.; Sasindran, S.J. Methionine sulfoxide reductase B (MsrB) of Mycobacterium smegmatis plays a limited role in resisting oxidative stress (2009), Tuberculosis, 89, S26-S32.
[Liu 2015] Liu, F.; Gong, Z.; Zhang, W.; Wang, Y.; Ma, L.; Wang, H.; Guo, X.; Xu, B. Identification and characterization of a novel methionine sulfoxide reductase B gene (AccMsrB) from Apis cerana cerana (Hymenoptera Apidae) (2015), Ann. Entomol. Soc. Am., 108, 575-584 .
[Stolarska 2020] Stolarska, E.; Bilska, K.; Wojciechowska, N.; Bagniewska-Zadworna, A.; Rey, P.; Kalemba, E.M. Integration of MsrB1 and MsrB2 in the redox network during the development of orthodox and recalcitrant acer seeds (2020), Antioxidants (Basel), 9, 1250 .
[Wen 2020] Wen, Y.; Peng, L.; Zhou, Y.; Peng, T.; Chen, Y.; Cheng, X.; Chen, Y.; Yang, J. Discovery and application of methionine sulfoxide reductase B for preparation of (S)-sulfoxides through kinetic resolution (2020), Catal. Commun., 136, 105908 .
[Guerrero 2017] Guerrero, S.A.; Arias, D.G.; Cabeza, M.S.; Law, M.C.Y.; DAmico, M.; Kumar, A.; Wilkinson, S.R. Functional characterisation of the methionine sulfoxide reductase repertoire in Trypanosoma brucei (2017), Free Radic. Biol. Med., 112, 524-533 .
[Wojciechowska 2021] Wojciechowska, N.; Kalemba, E.; Bagniewska-Zadworna, A.; Minicka, J.; Michalak, K. Localization and dynamics of the methionine sulfoxide reductases msrb1 and msrb2 in beech seeds (2021), Int. J. Mol. Sci., 22, 1-15 .
[Shen 2018] Shen, W.; Han, J.; Yan, P.; Zheng, J.; Zhang, L.; Li, X.; Tuo, D.; Zhou, P. Soluble expression of biologically active methionine sulfoxide reductase B1 (PaMsrB1) from Carica papaya in Escherichia coli and isolation of its protein targets (2018), Protein Expr. Purif., 146, 17-22 .